Vericiguat Modulates Osteoclast Differentiation and Bone Resorption via a Balance between VASP and NFKB Pathways
Vericiguat Modulates Osteoclast Differentiation and Bone Resorption via a Balance between VASP and NF-κB Pathways. Kaiqiang Sun, et al. Mediators Inflamm. 2022;2022:1625290. PMC9225892, F8

Dual effect of Vericiguat on RANKL-induced osteoclastogenesis and molecular mechanism. There may be a potential balance between the IκB-α/NF-κB signaling pathway and sGC/cGMP/VASP in BMMs. Vericiguat at low doses (0-2 μmol/l) enhanced RANKL-induced osteoclastogenesis dominantly through upregulation of the VASP/IκB-α/NF-κB signaling pathway, whereas Vericiguat at high doses (4 or 8 μmol/L) suppressed RANKL-induced osteoclastogenesis through directly inhibiting the IκB-α/NF-κB signaling pathway signaling cascade, which could disturb VASP-mediated activation of the IκB-α/NF-κB signaling pathway.

Candidate Homo sapiens genes, from OCR of the figure and alias matching: VASP, SAMD9L, CTSK, 100187907
